discadenine synthase
EC 2.5.1.24
Class: Transferases > Transferring alkyl or aryl groups, other than methyl groups > Transferring alkyl or aryl groups, other than methyl groups (only sub-subclass identified to date)
Systematic name: S-adenosyl-L-methionine:N6-(Delta2-isopentenyl)-adenine 3-(3-amino-3-carboxypropyl)-transferase
Also called: discadenine synthetase; S-adenosyl-L-methionine:6-N-(Delta2-isopentenyl)-adenine 3-(3-amino-3-carboxypropyl)-transferase

Reaction
* S-adenosyl-L-methionine + N6-(Delta2-isopentenyl)-adenine = S-methyl-5'-thioadenosine + discadenine

Reactions in KEGG
* S-Adenosyl-L-methionine + N6-(Delta2-Isopentenyl)-adenine <=> 5'-Methylthioadenosine + Discadenine (R03726)

Substrates
* S-adenosyl-L-methionine; N6-(Delta2-isopentenyl)-adenine

Products
* S-methyl-5'-thioadenosine; discadenine

Pathways
* Zeatin biosynthesis (map00908)
* Biosynthesis of secondary metabolites (map01110)

History
* EC 2.5.1.24 created 1984

References
* Taya Y et al. Cell-free biosynthesis of discadenine, a spore germination inhibitor of Dictyostelium discoideum. FEBS Lett 89:326-8 (1978) PMID:566219
